Ifngr1: innate immunity interactions
Curated in InnateDB. Organism: Mus musculus.

Ifngr1 interacts with Gsk3a (physical association). coimmunoprecipitation, macrophage, ascites, PMID 19258035
Ifngr1 interacts with Gsk3b (physical association). coimmunoprecipitation, macrophage, ascites, PMID 19258035
Ifngr1 interacts with Rnf19b (physical association). anti bait coimmunoprecipitation, macrophage, bone marrow, PMID 27570112
Ifngr1 interacts with Stat1 (physical association). anti bait coimmunoprecipitation, macrophage, bone marrow, PMID 27570112
Ifngr1 interacts with Stat3 (physical association). coimmunoprecipitation, macrophage, ascites, PMID 19258035
Ifngr1 interacts with Tgfbr1 (physical association). coimmunoprecipitation, macrophage, ascites, PMID 16866871
Myd88 interacts with Ifngr1 (physical association). coimmunoprecipitation, macrophage, ascites, PMID 16491077
Socs1 interacts with Ifngr1 (physical association). anti bait coimmunoprecipitation, macrophage, bone marrow, PMID 19734231; affinity chromatography technology, PMID 19734231
Socs1 physically interacts with Ifngr1 (physical interaction). anti tag coimmunoprecipitation, embryonic fibroblast cell line, PMID 15522878